A lipid-related gene of Macaca mulatta (LIPID MAPS Proteome Database).

Together, these records describe PLA2G4F, phospholipase A2, group IVF (Macaca mulatta).